Pathway: isopentenyl diphosphate biosynthesis via DXP pathway
Organism: Brucella suis biovar 1 (strain 1330)

Class: Isoprenoid biosynthesis

Sub-pathway: isopentenyl diphosphate from 1-deoxy-D-xylulose 5-phosphate
Step 2 of 6: Bifunctional enzyme IspD/IspF, gene ispDF (BR1120), UniProt Q8G0H4, EC 2.7.7.60, 4.6.1.12
  2-C-methyl-D-erythritol 4-phosphate + CTP + H(+) = 4-CDP-2-C-methyl-D-erythritol + diphosphate [RHEA:13429]
  4-CDP-2-C-methyl-D-erythritol 2-phosphate = 2-C-methyl-D-erythritol 2,4-cyclic diphosphate + CMP [RHEA:23864]
  Cofactors: a divalent metal cation
  Evidence for the pathway: by sequence model
Step 3 of 6: 4-diphosphocytidyl-2-C-methyl-D-erythritol kinase, gene ispE (BR0394), UniProt Q8G2D0, EC 2.7.1.148
  4-CDP-2-C-methyl-D-erythritol + ATP = 4-CDP-2-C-methyl-D-erythritol 2-phosphate + ADP + H(+) [RHEA:18437]
  Evidence for the pathway: by sequence model
Step 4 of 6: Bifunctional enzyme IspD/IspF, gene ispDF (BR1120), UniProt Q8G0H4, EC 2.7.7.60, 4.6.1.12
  2-C-methyl-D-erythritol 4-phosphate + CTP + H(+) = 4-CDP-2-C-methyl-D-erythritol + diphosphate [RHEA:13429]
  4-CDP-2-C-methyl-D-erythritol 2-phosphate = 2-C-methyl-D-erythritol 2,4-cyclic diphosphate + CMP [RHEA:23864]
  Cofactors: a divalent metal cation
  Evidence for the pathway: by sequence model
Step 5 of 6: 4-hydroxy-3-methylbut-2-en-1-yl diphosphate synthase (flavodoxin), gene ispG (BR1778), UniProt Q8FYT2, EC 1.17.7.3
  (2E)-4-hydroxy-3-methylbut-2-enyl diphosphate + oxidized [flavodoxin] + H2O + 2 H(+) = 2-C-methyl-D-erythritol 2,4-cyclic diphosphate + reduced [flavodoxin] [RHEA:43604]
  Cofactors: [4Fe-4S] cluster
  Evidence for the pathway: by sequence model
Step 6 of 6: 4-hydroxy-3-methylbut-2-enyl diphosphate reductase, gene ispH (BR0475), UniProt Q8G257, EC 1.17.7.4
  isopentenyl diphosphate + 2 oxidized [2Fe-2S]-[ferredoxin] + H2O = (2E)-4-hydroxy-3-methylbut-2-enyl diphosphate + 2 reduced [2Fe-2S]-[ferredoxin] + 2 H(+) [RHEA:24488]
  dimethylallyl diphosphate + 2 oxidized [2Fe-2S]-[ferredoxin] + H2O = (2E)-4-hydroxy-3-methylbut-2-enyl diphosphate + 2 reduced [2Fe-2S]-[ferredoxin] + 2 H(+) [RHEA:24825]
  Cofactors: [4Fe-4S] cluster
  Function: Catalyzes the conversion of 1-hydroxy-2-methyl-2-(E)-butenyl 4-diphosphate (HMBPP) into a mixture of isopentenyl diphosphate (IPP) and dimethylallyl diphosphate (DMAPP). Acts in the terminal step of the DOXP/MEP pathway for isoprenoid precursor biosynthesis.
  Evidence for the pathway: by sequence model
